USP7: innate immunity interactions
Curated in InnateDB. Organism: Homo sapiens.

MAL physically associates with USP7 (physical association). coimmunoprecipitation, epithelial cell, embryonic kidney cell line, PMID 21988832
MYD88 physically associates with USP7 (physical association). coimmunoprecipitation, epithelial cell, embryonic kidney cell line, PMID 21988832
RNF2 (RING1B) physically associates with USP7 (physical association). anti bait coimmunoprecipitation, epithelial cell, prostate gland, PMID 24457600